Candidate Homo sapiens genes, from OCR of the figure and alias matching: PIKFYVE, MUC7, MFAP1

Caption: a) Fatty acid biosynthesis through the type II FAS pathway in E. coli. Thiolactomycin (1) targets the initial condensation and condensing enzymes FabH, FabB and FabF. b) Oxidation-amidation cascade in the biosynthesis of thiotetroamide (4). Cytochrome P450 enzyme TtmP is regenerated via a ferredoxin (TtmO; Fd) and ferredoxin reductase (FdR) to catalyze a triple oxidation of thiotetromycin (2) to thiotetromycin acid (3), upon which amidotransferase TtmN converts the carboxylic acid to the amide moiety of 4.
Paper: Synthesis, Bioactivity, and Enzymatic Modification of Antibacterial Thiotetromycin Derivatives. Marlene L. Rothe, et al. Org Biomol Chem. ;17(13):3416-3423. PMC6437001, F1
Pathway figure: a) Fatty acid biosynthesis through the type II FAS pathway in E
